Relations of Homo sapiens NKAIN1 in Comparative Toxicogenomics Database, through Pathway Commons
Pathway Commons computed the links between genes from records about chemicals. Many just mean that two genes share a chemical or a treatment in the cited papers.

NKAIN1 has its expression controlled by NOG [PMID 27188386].
NKAIN1 is affected by 17beta-estradiol [PMID 31614463]; 2,3,7,8-tetrachlorodibenzodioxine [PMID 20106945, 21632981]; Aflatoxin B2 alpha [PMID 30157460]; CGP 52608 [PMID 28238834]; N(alpha)-methyl-L-tryptophan [PMID 31054353]; Resveratrol [PMID 19167446, 23557933]; aflatoxin B1 [PMID 27153756, 30157460]; benzo[a]pyrene [PMID 20106945, 21632981, 22316170, 27901495]; bisphenol A [PMID 31601247]; coumestrol [PMID 19167446]; disodium selenite [PMID 18175754]; dorsomorphin [PMID 27188386]; ethylparaben [PMID 37690743]; leflunomide [PMID 28988120]; phenylmercury acetate [PMID 26272509, 27188386]; quercetin [PMID 21632981]; valproic acid [PMID 25979313, 28001369, 29154799]; vorinostat [PMID 27188386].
NKAIN1 is in a complex with RORA.